Pathway: polypeptide chain elongation
Organism: Halalkalibacterium halodurans (strain ATCC BAA-125 / DSM 18197 / FERM 7344 / JCM 9153 / C-125) (Bacillus halodurans)

Class: Protein biosynthesis

Member: Elongation factor P, gene efp (BH2799), UniProt Q9K951
  Location: Cytoplasm
  Function: Involved in peptide bond synthesis. Stimulates efficient translation and peptide-bond synthesis on native or reconstituted 70S ribosomes in vitro. Probably functions indirectly by altering the affinity of the ribosome for aminoacyl-tRNA, thus increasing their reactivity as acceptors for peptidyl transferase.
  Evidence for the pathway: by sequence model
